Sco-GEM: Phenylalanine, tyrosine and tryptophan biosynthesis
Organism: Streptomyces coelicolor A3(2)
1 reaction and 3 genes.
The model file names no subsystems; reactions are grouped by the subsystem or pathway that their identifiers have in BiGG, VMH, KEGG or MetaCyc, so a group may be only a fragment of its pathway.

1. chorismate pyruvate-lyase (amino-accepting; anthranilate-forming), EC 4.1.3.27
   chorismate + Ammonium -> Anthranilate + H2O + H+ + Pyruvate  (cytoplasm)
   Genes: SCO3213 and (SCO3214 or SCO2043)